Alterations, Cellular proliferation / hyperplasia leads to Formation, Hepatocellular and Bile duct tumors
Key event relationship 997, AOP-Wiki
Upstream event: Alterations, Cellular proliferation / hyperplasia
Downstream event: Formation, Hepatocellular and Bile duct tumors

Part of:
- Sustained AhR Activation leading to Rodent Liver Tumours (AOP 41)